Organism: Wolinella succinogenes (strain ATCC 29543 / DSM 1740 / CCUG 13145 / JCM 31913 / LMG 7466 / NCTC 11488 / FDC 602W) (Vibrio succinogenes)

Sub-pathway: 7,8-dihydroneopterin triphosphate from GTP
Step 1 of 1: GTP cyclohydrolase 1, gene folE (WS1225), UniProt Q7M933, EC 3.5.4.16
  GTP + H2O = 7,8-dihydroneopterin 3'-triphosphate + formate + H(+) [RHEA:17473]
  Evidence for the pathway: by sequence model

Pathway: 7,8-dihydroneopterin triphosphate biosynthesis (cofactor biosynthesis) in Wolinella succinogenes (strain ATCC 29543 / DSM 1740 / CCUG 13145 / JCM 31913 / LMG 7466 / NCTC 11488 / FDC 602W) (Vibrio succinogenes).
